Organism: Candida glabrata (strain ATCC 2001 / BCRC 20586 / JCM 3761 / NBRC 0622 / NRRL Y-65 / CBS 138) (Yeast) (Nakaseomyces glabratus)

Member: Cytoplasmic tRNA 2-thiolation protein 2, gene NCS2 (CAGL0L04026g), UniProt Q6FLE5
  Location: Cytoplasm
  Function: Plays a central role in 2-thiolation of mcm(5)S(2)U at tRNA wobble positions of tRNA(Lys), tRNA(Glu) and tRNA(Gln). May act by forming a heterodimer with NCS6 that ligates sulfur from thiocarboxylated URM1 onto the uridine of tRNAs at wobble position. Prior mcm(5) tRNA modification by the elongator complex is required for 2-thiolation. May also be involved in protein urmylation.
  Evidence for the pathway: by sequence model
Member: Cytoplasmic tRNA 2-thiolation protein 1, gene NCS6 (CAGL0K09416g), UniProt Q6FMB5, EC 2.7.7.-
  Location: Cytoplasm
  Function: Plays a central role in 2-thiolation of mcm(5)S(2)U at tRNA wobble positions of tRNA(Lys), tRNA(Glu) and tRNA(Gln). Directly binds tRNAs and probably acts by catalyzing adenylation of tRNAs, an intermediate required for 2-thiolation. It is unclear whether it acts as a sulfurtransferase that transfers sulfur from thiocarboxylated URM1 onto the uridine of tRNAs at wobble position. Prior mcm(5) tRNA modification by the elongator complex is required for 2-thiolation. May also be involved in protein urmylation.
  Evidence for the pathway: by sequence model
Member: Adenylyltransferase and sulfurtransferase UBA4, gene UBA4 (CAGL0I01254g), UniProt Q6FR35, EC 2.7.7.-, 2.8.1.-
  Cofactors: Zn(2+)
  Location: Cytoplasm, cytosol
  Function: Plays a central role in 2-thiolation of mcm(5)S(2)U at tRNA wobble positions of cytosolic tRNA(Lys), tRNA(Glu) and tRNA(Gln). Acts by mediating the C-terminal thiocarboxylation of sulfur carrier URM1. Its N-terminus first activates URM1 as acyl-adenylate (-COAMP), then the persulfide sulfur on the catalytic cysteine is transferred to URM1 to form thiocarboxylation (-COSH) of its C-terminus. The reaction probably involves hydrogen sulfide that is generated from the persulfide intermediate and that acts as a nucleophile towards URM1. Subsequently, a transient disulfide bond is formed. Does not use thiosulfate as sulfur donor; NFS1 probably acting as a sulfur donor for thiocarboxylation reactions. Prior mcm(5) tRNA modification by the elongator complex is required for 2-thiolation. May also be involved in protein urmylation.
  Evidence for the pathway: by sequence model
Member: Ubiquitin-related modifier 1, gene URM1 (CAGL0C03784g), UniProt Q6FWQ3
  Location: Cytoplasm
  Function: Acts as a sulfur carrier required for 2-thiolation of mcm(5)S(2)U at tRNA wobble positions of cytosolic tRNA(Lys), tRNA(Glu) and tRNA(Gln). Serves as sulfur donor in tRNA 2-thiolation reaction by being thiocarboxylated (-COSH) at its C-terminus by the MOCS3 homolog UBA4. The sulfur is then transferred to tRNA to form 2-thiolation of mcm(5)S(2)U. Prior mcm(5) tRNA modification by the elongator complex is required for 2-thiolation. Also acts as a ubiquitin-like protein (UBL) that is covalently conjugated via an isopeptide bond to lysine residues of target proteins such as AHP1. The thiocarboxylated form serves as substrate for conjugation and oxidative stress specifically induces the formation of UBL-protein conjugates.
  Evidence for the pathway: by sequence model

Pathway: 5-methoxycarbonylmethyl-2-thiouridine-tRNA biosynthesis (trna modification) in Candida glabrata (strain ATCC 2001 / BCRC 20586 / JCM 3761 / NBRC 0622 / NRRL Y-65 / CBS 138) (Yeast) (Nakaseomyces glabratus).
